Reaction: (S)-reticuline (MNXM1059) + O2 (MNXM735438) + NADPH (MNXM738702) = (S)-corytuberine (MNXM5395) + NADP(+) (MNXM5) + 2 H2O (WATER)
Mass and charge balanced.

The same reaction in each source database:
- ModelSEED: NADPH + O2 + H+ + (+)-Reticuline = 2 H2O + NADP + (S)-Corytuberine

Names: (S)-reticuline,NADPH:oxygen oxidoreductase (C-C phenol-coupling); R08790; RXN-9314.v
EC numbers: 1.14.21.-
Source identifiers: ModelSEED rxn14005, ModelSEED rxn25497
MetaNetX MNXR150426
